Transferred to 4.2.3.6
EC 4.1.99.6
Class: Lyases > Carbon-carbon lyases > Other carbon-carbon lyases

[Comment]
* Transferred entry: trichodiene synthase. Now EC 4.2.3.6, trichodiene synthase

[History]
* EC 4.1.99.6 created 1989, deleted 2000
